Peptidyl-diphthamide biosynthesis in Methanococcus vannielii (strain ATCC 35089 / DSM 1224 / JCM 13029 / OCM 148 / SB)

Class: Protein modification

Member: Diphthine synthase, gene dphB (Mevan_1459), UniProt A6US81, EC 2.1.1.98
  2-[(3S)-amino-3-carboxypropyl]-L-histidyl-[translation elongation factor 2] + 3 S-adenosyl-L-methionine = diphthine-[translation elongation factor 2] + 3 S-adenosyl-L-homocysteine + 3 H(+) [RHEA:36415]
  Function: S-adenosyl-L-methionine-dependent methyltransferase that catalyzes the trimethylation of the amino group of the modified target histidine residue in translation elongation factor 2 (EF-2), to form an intermediate called diphthine. The three successive methylation reactions represent the second step of diphthamide biosynthesis.
  Evidence for the pathway: by sequence model
